# phosphothreonine lyase
KEGG ortholog K13450
Symbol: ospF, mkaD, spvC
EC: 4.2.3.-

[Pathways]
- Plant-pathogen interaction (map04626)
- Shigellosis (map05131)
- Salmonella infection (map05132)

[Networks]
- Salmonella (nt06181)
- Shigella (nt06182)
- TLR signaling (nt06517)
- Salmonella SpvC to ERK signaling pathway (N01121)
- Shigella OspF to TLR2/4-MAPK signaling pathway (N01283)

[References]
- Zurawski DV et al. OspF and OspC1 are Shigella flexneri type III secretion system effectors that are required for postinvasion aspects of virulence. Infect Immun 74:5964-76 (2006) doi:10.1128/IAI.00594-06
- Shan L et al. Intercepting host MAPK signaling cascades by bacterial type III effectors. Cell Host Microbe 1:167-74 (2007) doi:10.1016/j.chom.2007.04.008
- Buchrieser C et al. The virulence plasmid pWR100 and the repertoire of proteins secreted by the type III secretion apparatus of Shigella flexneri. Mol Microbiol 38:760-71 (2000) doi:10.1046/j.1365-2958.2000.02179.x
